Curated chemical-gene interactions, Comparative Toxicogenomics Database
Organism: Rattus norvegicus

Interactions in context:
- [the compound binds to and results in decreased activity of EDNRA protein] inhibits the reaction [Desoxycorticosterone results in increased chemical synthesis of Reactive Oxygen Species] (PMID 16271043)
- [the compound binds to and results in decreased activity of EDNRA protein] which results in decreased expression of NOS2 protein (PMID 16271043)
- [the compound binds to and results in decreased activity of EDNRA protein] which results in increased expression of SOD2 protein (PMID 16271043)
- the compound inhibits the reaction [Ouabain results in increased expression of NOS3 protein] (PMID 15477225)

Effects on cell and tissue processes:
- the compound inhibits the reaction [Ouabain results in increased regulation of blood pressure], in Cardiovascular System (PMID 15477225)
- the compound inhibits the reaction [Ouabain inhibits the reaction [Phenylephrine results in increased vasoconstriction]], in Aorta (PMID 15477225)

Compound: 5-(dimethylamino)-N-(3,4-dimethyl-5-isoxazolyl)-1-naphthalenesulfonamide (MeSH C085754)
